Enzyme: lipoamidase
EC 3.5.1.138
Class: Hydrolases > Acting on carbon-nitrogen bonds, other than peptide bonds > In linear amides
Systematic name: [lipoyl-carrier protein]-N6-[(R)-lipoyl]-L-lysine amidohydrolase
Also called: pyruvate dehydrogenase inactivase

[Reaction]
a [lipoyl-carrier protein]-N6-[(R)-lipoyl]-L-lysine + H2O = a [lipoyl-carrier protein]-L-lysine + (R)-lipoate

[Substrates]
[lipoyl-carrier protein]-N6-[(R)-lipoyl]-L-lysine; H2O

[Products]
[lipoyl-carrier protein]-L-lysine; (R)-lipoate

[Comment]
The enzyme, characterized from the bacterium Enterococcus faecalis, is a member of the Ser-Ser-Lys triad amidohydrolase family. cf. EC 2.3.1.313, NAD-dependent lipoamidase.

[Orthologs]
lipoamidase (lpa, K26817)

[History]
EC 3.5.1.138 created 2023

[References]
REED LJ et al. Studies on the nature and reactions of protein-bound lipoic acid. J Biol Chem 232:143-58 (1958) PMID:13549405
SUZUKI K and REED LJ. LIPOAMIDASE. J Biol Chem 238:4021-5 (1963) PMID:14086741
Jiang Y and Cronan JE. Expression cloning and demonstration of Enterococcus faecalis lipoamidase (pyruvate dehydrogenase inactivase) as a Ser-Ser-Lys triad amidohydrolase. J Biol Chem 280:2244-56 (2005) PMID:15528186
